CD163
Organism: Homo sapiens

Complexes listed under this subunit:
1. CD163 x2 [PDB; PDB:9nb5, PDB:9hel]